Nicotinamide
KEGG compound C00153
Also called: Nicotinic acid amide; Niacinamide; Vitamin PP

[Properties]
- Formula: C6H6N2O
- Exact mass: 122.0480
- Mol weight: 122.12

[Reactions]
- NAD+ + H2O <=> Nicotinamide + ADP-ribose (R00102, EC 3.2.2.5, 3.2.2.6)
- NADP+ + Nicotinate <=> Nicotinamide + Nicotinic acid adenine dinucleotide phosphate (R00119, EC 2.4.99.20)
- NAD+ + Protein-L-arginine <=> Nicotinamide + Protein-omega-N-(ADP-D-ribosyl)-L-arginine (R00555, EC 2.4.2.31)
- Nicotinamide + H2O <=> Nicotinate + Ammonia (R01268, EC 3.5.1.19)
- S-Adenosyl-L-methionine + Nicotinamide + H+ <=> S-Adenosyl-L-homocysteine + 1-Methylnicotinamide (R01269, EC 2.1.1.1)
- Nicotinamide D-ribonucleotide + H2O <=> Nicotinamide + D-Ribose 5-phosphate (R01270, EC 3.2.2.14)
- Nicotinamide D-ribonucleotide + Diphosphate <=> Nicotinamide + 5-Phospho-alpha-D-ribose 1-diphosphate (R01271, EC 2.4.2.12)
- Nicotinamide-beta-riboside + H2O <=> Nicotinamide + D-Ribose (R01273, EC 3.2.2.3, 3.2.2.1)
- Nicotinamide-beta-riboside + Orthophosphate <=> Nicotinamide + alpha-D-Ribose 1-phosphate (R02294, EC 2.4.2.1)
- NAD+ + [Dinitrogen reductase] <=> Nicotinamide + ADP-D-ribosyl-[dinitrogen reductase] (R03447, EC 2.4.2.37)
- NAD+ + Peptide diphthamide <=> Nicotinamide + Peptide N-(ADP-D-ribosyl)diphthamide (R04074, EC 2.4.2.36)
- NAD+ + ADP-D-ribosyl-acceptor <=> Nicotinamide + ADP-D-ribosyl-acceptor + H+ (R04176, EC 2.4.2.30)
- NAD+ <=> Cyclic ADP-ribose + Nicotinamide + H+ (R10629, EC 3.2.2.6)
- NADP+ <=> 2'-Phospho-cyclic ADP-ribose + Nicotinamide + H+ (R10631, EC 2.4.99.20)
- NAD+ + Histone N6-acetyl-L-lysine + H2O <=> Nicotinamide + Histone-L-lysine + O-Acetyl-ADP-ribose + H+ (R10633, EC 2.3.1.286)
- NAD+ + Protein N6-acetyl-L-lysine + H2O <=> Nicotinamide + Protein lysine + O-Acetyl-ADP-ribose + H+ (R10634, EC 2.3.1.286)
- NAD+ + Glycine + [Protein]-L-cysteine <=> ADP-5-ethyl-4-methylthiazole-2-carboxylate + Nicotinamide + [Protein]-dehydroalanine + 3 H2O (R10685, EC 2.4.2.60)
- NAD+ + Glycine + Hydrogen sulfide <=> Nicotinamide + ADP-5-ethyl-4-methylthiazole-2-carboxylate + 3 H2O (R12026, EC 2.4.2.59)
- Enzyme N6-(lipoyl)lysine + NAD+ + H2O <=> [Lipoyl-carrier protein]-L-lysine + 2''-O-Lipoyl-ADP-D-ribose + Nicotinamide (R13186, EC 2.3.1.313)

[Pathways]
- Nicotinate and nicotinamide metabolism (map00760)
- Metabolic pathways (map01100)
- Biosynthesis of cofactors (map01240)
- Longevity regulating pathway - worm (map04212)
- Vitamin digestion and absorption (map04977)

[Classification]
- Compounds with biological roles > Vitamins and cofactors > Vitamins > Water-soluble vitamins
- Phytochemical compounds > Alkaloids > Alkaloids derived from nicotinic acid > Pyridine alkaloids

[Comment]
- Same as: D00036

[Cross-references]
- CAS: 98-92-0
- PubChem: 3453
- ChEBI: 17154
- KNApSAcK: C00000209
- PDB-CCD: NCA[PDBj]
- J-GLOBAL: J3.988H
